A drug

[Properties]
* Formula: CO3. Ca
* Exact mass: 99.9473
* Mol weight: 100.09

[Efficacy]
* Antacid, Antihyperphosphatemic

[Class]
* Gastrointestinal agent
* DG01975  Agents for peptic ulcer
* DG01954  Antacid
* DG01980  Calcium

Name of this drug: Calcium carbonate (USP)
KEGG drug D00932
Also called: Precipitated calcium carbonate (JP18); Cal-sup (TN)

[Classification]
* Anatomical Therapeutic Chemical (ATC) classification > A ALIMENTARY TRACT AND METABOLISM > A02 DRUGS FOR ACID RELATED DISORDERS > A02A ANTACIDS > A02AC Calcium compounds > A02AC01 Calcium carbonate
* Anatomical Therapeutic Chemical (ATC) classification > A ALIMENTARY TRACT AND METABOLISM > A12 MINERAL SUPPLEMENTS > A12A CALCIUM > A12AA Calcium > A12AA04 Calcium carbonate
* Therapeutic category of drugs in Japan > 2  Agents affecting individual organs > 21  Cardiovascular agents > 219  Miscellaneous > 2190  Miscellaneous
* Therapeutic category of drugs in Japan > 2  Agents affecting individual organs > 23  Digestive organ agents > 234  Antacids > 2344  Inorganic salts
* Classification of Japanese OTC drugs > Agents for digestive organs > 10 Antacids
* Classification of Japanese OTC drugs > Nourishing tonics and health supplements > 44 Calcium based drugs
* Risk category of Japanese OTC drugs > Third-class OTC drugs > Inorganic and organic chemicals > Precipitated calcium carbonate
* Drug groups > Gastrointestinal agent > DG01975  Agents for peptic ulcer > DG01954  Antacid
* Drug groups > Gastrointestinal agent > DG01980  Calcium
* Drugs listed in the Japanese Pharmacopoeia > Chemicals
* Rx-to-OTC switch list in the USA [br08315.html]

[Comment]
* Component of Sulcain powder (TN)
* Same as: C08129
* Therapeutic category: 2190 2344
* ATC code: A02AC01 A12AA04
* Product: D00932<JP>
* Product (mixture): D08708<JP> D12590<JP>

[Cross-references]
* CAS: 471-34-1
* PubChem: 7847995
* LigandBox: D00932
* NIKKAJI: J404I
